RBP2 (Homo sapiens): relations recorded in HumanCyc
The pairs below are inferred automatically from reactions and complexes. Any citations are for those, not for the pair itself.

RBP2 catalyses a step that follows the step catalysed by RBP4 [PMID 1542003, 2444024]; RETSAT [PMID 1542003].